YFR006W (SGD:S000001902)
GO-CAM causal activity model. Organism: Saccharomyces cerevisiae S288C.

Annotated activities:
- YFR006W has no recorded molecular function [no data found: GO_REF:0000015]
- YFR006W has no recorded biological process [no data found: GO_REF:0000015]
Other statements:
- YFR006W (located in cytoplasm) [high throughput direct assay: PMID 14562095]